FR901469 biosynthetic gene cluster (FunBGCs FBGC00308)

Organism: fungal sp. No. 11243
Core enzymes: HR-PKS, NRPS

Genes, in cluster order
- frbA (ANO11243_029850; GAM84982.1; 337 aa, -): 2OG-Fe(II)-dependent dioxygenase FrbA
- frbB (ANO11243_029860; GAM84983.1; 2625 aa, -): polyketide synthase FrbB
- frbC (ANO11243_029870; GAM84984.1; 561 aa, +): CoA ligase FrbC
- frbD (ANO11243_029880; GAM84985.1; 261 aa, +): thioesterase FrbD
- frbE (ANO11243_029890; GAM84986.1; 257 aa, +): thioesterase FrbE
- frbF (ANO11243_029900; GAM84987.1; 361 aa, +): transcription factor FrbF
- frbG (ANO11243_029910; GAM84988.1; 1476 aa, -): ABC transporter FrbG
- frbH (ANO11243_029920; GAM84989.1; 325 aa, -): 2OG-Fe(II)-dependent dioxygenase FrbH
- ANO11243_029930 (GAM84990.1; 221 aa, -): hypothetical protein ANO11243_029930
- frbI (ANO11243_029940; GAM84991.1; 15639 aa, +): nonribosomal peptide synthetase FrbI
- ANO11243_029950 (GAM84992.1; 391 aa, -): hypothetical protein ANO11243_029950
- ANO11243_029960 (GAM84993.1; 397 aa, -): hypothetical protein ANO11243_029960
- frbJ (ANO11243_029970; GAM84994.1; 368 aa, -): 2OG-Fe(II)-dependent dioxygenase FrbJ

References: PMID 27660098, doi:10.1016/j.jbiosc.2016.08.007